Silicon Dioxide (part 4 of 4)
Homo sapiens, Comparative Toxicogenomics Database, MeSH D012822

- Silicon Dioxide results in increased activation of protein kinase B activity, in Lung, Fibroblasts, Cells, Cultured (PMID 26163174)
- Silicon Dioxide results in increased activation of protein kinase B activity, in Keratinocytes, Cell Line (PMID 29894800)
- Silicon Dioxide results in increased apoptotic nuclear changes, in Respiratory Mucosa, Cell Line (PMID 31082419)
- Silicon Dioxide analog results in increased apoptotic process, in Neurons, Cell Line, Tumor (PMID 24831964)
- Silicon Dioxide results in increased apoptotic process, in THP-1 Cells, Macrophages (PMID 32223187)
- THRA protein affects the reaction [Triiodothyronine inhibits the reaction [Silicon Dioxide results in increased apoptotic process]], in THP-1 Cells, Macrophages (PMID 32223187)
- Triiodothyronine inhibits the reaction [Silicon Dioxide results in increased apoptotic process], in THP-1 Cells, Macrophages (PMID 32223187)
- Silicon Dioxide results in decreased ATP biosynthetic process, in A549 Cells (PMID 27917503)
- Silicon Dioxide results in decreased cell-cell adhesion, in A549 Cells (PMID 25733726)
- Silicon Dioxide analog results in increased cell death, in Endothelial Cells, Cells, Cultured (PMID 23806026)
- Silicon Dioxide analog results in increased cell death, in Lung, Cell Line, Tumor (PMID 25895662)
- Silicon Dioxide results in increased cell death, in Epithelial Cells (PMID 19783790)
- Silicon Dioxide results in increased cell death, in A549 Cells (PMID 27917503)
- Silicon Dioxide analog results in decreased cell population proliferation, in Lung, Cell Line (PMID 24992398)
- Silicon Dioxide analog results in decreased cell population proliferation, in Neurons, Cell Line, Tumor (PMID 24831964)
- Silicon Dioxide results in decreased cell population proliferation, in A549 Cells (PMID 27917503)
- BMI1 protein inhibits the reaction [Silicon Dioxide results in decreased cellular metabolic process], in Bronchi, Epithelial Cells, Cells, Cultured (PMID 35288261)
- Silicon Dioxide inhibits the reaction [BMI1 protein results in increased cellular metabolic process], in Bronchi, Epithelial Cells, Cells, Cultured (PMID 35288261)
- Silicon Dioxide results in decreased cellular metabolic process, in THP-1 Cells (PMID 30698894)
- Silicon Dioxide results in decreased cellular metabolic process, in THP-1 Cells, Macrophages (PMID 32223187)
- Silicon Dioxide results in decreased cellular metabolic process, in Bronchi, Epithelial Cells, Cells, Cultured (PMID 35288261)
- Silicon Dioxide results in decreased cellular metabolic process, in A549 Cells (PMID 37543170)
- THRA protein affects the reaction [Triiodothyronine inhibits the reaction [Silicon Dioxide results in decreased cellular metabolic process]], in THP-1 Cells, Macrophages (PMID 32223187)
- Triiodothyronine inhibits the reaction [Silicon Dioxide results in decreased cellular metabolic process], in THP-1 Cells, Macrophages (PMID 32223187)
- Vitamin D inhibits the reaction [Silicon Dioxide results in decreased cellular metabolic process], in THP-1 Cells (PMID 30698894)
- Silicon Dioxide results in decreased DNA replication, in Pleura, Epithelial Cells (PMID 1323425)
- BMI1 protein inhibits the reaction [Silicon Dioxide results in decreased epithelial cell development], in Bronchi, Epithelial Cells, Cells, Cultured (PMID 35288261)
- Silicon Dioxide results in decreased epithelial cell development, in Bronchi, Epithelial Cells, Cells, Cultured (PMID 35288261)
- Silicon Dioxide affects epithelial to mesenchymal transition, in A549 Cells (PMID 36223831)
- [Silicon Dioxide results in increased abundance of Silicon] which results in increased epithelial to mesenchymal transition, in Human Umbilical Vein Endothelial Cells (PMID 39353502)
- Silicon Dioxide results in increased epithelial to mesenchymal transition, in A549 Cells (PMID 37543170)
- CCR2 promotes the reaction [Silicon Dioxide results in increased fibroblast activation], in Lung, Fibroblasts, Cells, Cultured (PMID 26163174)
- RS 102895 inhibits the reaction [Silicon Dioxide results in increased fibroblast activation], in Lung, Fibroblasts, Cells, Cultured (PMID 26163174)
- Silicon Dioxide results in increased fibroblast activation, in Lung, Fibroblasts, Cells, Cultured (PMID 26163174)
- Silicon Dioxide analog results in decreased glutathione biosynthetic process, in Lung, Cell Line (PMID 24992398)
- Silicon Dioxide results in decreased heparan sulfate proteoglycan metabolic process, in Lung, Epithelial Cells, Cell Line (PMID 29673857)
- [Silicon Dioxide results in decreased heparan sulfate proteoglycan metabolic process] which results in increased sulfation of Heparan Sulfate Proteoglycans, in Lung, Epithelial Cells, Cell Line (PMID 29673857)
- Silicon Dioxide results in increased hydrogen peroxide biosynthetic process, in Epithelial Cells (PMID 19783790)
- Silicon Dioxide results in increased hydrogen peroxide biosynthetic process, in Lung, Cell Line, Tumor (PMID 19783790)
- Silicon Dioxide results in increased lactate dehydrogenase activity, in THP-1 Cells, Macrophages (PMID 32223187)
- THRA protein affects the reaction [Triiodothyronine inhibits the reaction [Silicon Dioxide results in increased lactate dehydrogenase activity]], in THP-1 Cells, Macrophages (PMID 32223187)
- Triiodothyronine inhibits the reaction [Silicon Dioxide results in increased lactate dehydrogenase activity], in THP-1 Cells, Macrophages (PMID 32223187)
- manganese (III) meso-tetrakis(N-ethylpyridinium-2-yl)porphyrin inhibits the reaction [[Silicon Dioxide co-treated with ferric chloride] results in increased lipid catabolic process], in Monocytes, Cell Line, Tumor (PMID 28512001)
- [Silicon Dioxide co-treated with ferric chloride] results in increased lipid catabolic process, in Monocytes, Cell Line, Tumor (PMID 28512001)
- Silicon Dioxide results in decreased maintenance of protein location in nucleus, in Respiratory Mucosa, Cell Line (PMID 31082419)
- [Silicon Dioxide results in decreased maintenance of protein location in nucleus] which affects the localization of SIRT1 protein, in Respiratory Mucosa, Cell Line (PMID 31082419)
- [Silicon Dioxide results in decreased maintenance of protein location in nucleus] which affects the localization of TP53 protein, in Respiratory Mucosa, Cell Line (PMID 31082419)
- SIRT1 protein inhibits the reaction [Silicon Dioxide results in decreased maintenance of protein location in nucleus], in Respiratory Mucosa, Cell Line (PMID 31082419)
- SIRT1 protein inhibits the reaction [[Silicon Dioxide results in decreased maintenance of protein location in nucleus] which affects the localization of TP53 protein], in Respiratory Mucosa, Cell Line (PMID 31082419)
- Silicon Dioxide results in increased negative regulation of autophagy, in Lung, Macrophages, Alveolar (PMID 33010382)
- Silicon Dioxide results in increased negative regulation of cell population proliferation, in Fetus, Lung, Fibroblasts, Cell Line (PMID 21766316)
- Silicon Dioxide results in increased negative regulation of cell population proliferation, in Keratinocytes, Cell Line (PMID 29894800)
- Silicon Dioxide results in increased negative regulation of cell population proliferation, in Respiratory Mucosa, Cell Line (PMID 31082419)
- Silicon Dioxide results in increased negative regulation of cell population proliferation, in A549 Cells (PMID 32097614, 35689653)
- Silicon Dioxide results in increased negative regulation of cell population proliferation, in Respiratory Mucosa, Cell Line, Transformed (PMID 32097614)
- Silicon Dioxide results in increased negative regulation of cell population proliferation, in Neural Stem Cells, Cell Line, Tumor (PMID 31927068)
- Silicon Dioxide results in increased negative regulation of cell population proliferation, in THP-1 Cells (PMID 33012733)
- Silicon Dioxide results in increased negative regulation of cellular metabolic process, in Kidney Tubules, Proximal, Epithelial Cells, Cell Line, Transformed (PMID 34973136)
- Silicon Dioxide results in increased negative regulation of mitotic cell cycle, in Neural Stem Cells, Cell Line, Tumor (PMID 31927068)
- Silicon Dioxide results in increased negative regulation of mitotic cytokinesis, in Hep G2 Cells (PMID 25625797)
- [4-(5-benzo(1,3)dioxol-5-yl-4-pyridin-2-yl-1H-imidazol-2-yl)benzamide results in increased negative regulation of transforming growth factor beta receptor signaling pathway] inhibits the reaction [Silicon Dioxide results in decreased expression of CDH1 protein], in Lung, Epithelial Cells, Cell Line (PMID 29113749)
- [4-(5-benzo(1,3)dioxol-5-yl-4-pyridin-2-yl-1H-imidazol-2-yl)benzamide results in increased negative regulation of transforming growth factor beta receptor signaling pathway] inhibits the reaction [Silicon Dioxide results in increased expression of ACTA2 protein], in Lung, Epithelial Cells, Cell Line (PMID 29113749)
- [4-(5-benzo(1,3)dioxol-5-yl-4-pyridin-2-yl-1H-imidazol-2-yl)benzamide results in increased negative regulation of transforming growth factor beta receptor signaling pathway] inhibits the reaction [Silicon Dioxide results in increased expression of FN1 protein], in Lung, Epithelial Cells, Cell Line (PMID 29113749)
- [4-(5-benzo(1,3)dioxol-5-yl-4-pyridin-2-yl-1H-imidazol-2-yl)benzamide results in increased negative regulation of transforming growth factor beta receptor signaling pathway] inhibits the reaction [Silicon Dioxide results in increased expression of VIM protein], in Lung, Epithelial Cells, Cell Line (PMID 29113749)
- [4-(5-benzo(1,3)dioxol-5-yl-4-pyridin-2-yl-1H-imidazol-2-yl)benzamide results in increased negative regulation of transforming growth factor beta receptor signaling pathway] inhibits the reaction [Silicon Dioxide results in increased expression of ZEB1 protein], in Lung, Epithelial Cells, Cell Line (PMID 29113749)
- [4-(5-benzo(1,3)dioxol-5-yl-4-pyridin-2-yl-1H-imidazol-2-yl)benzamide results in increased negative regulation of transforming growth factor beta receptor signaling pathway] inhibits the reaction [Silicon Dioxide results in increased positive regulation of epithelial to mesenchymal transition], in Lung, Epithelial Cells, Cell Line (PMID 29113749)
- Silicon Dioxide results in increased plasma membrane fusion, in Hep G2 Cells (PMID 25625797)
- PARP1 protein inhibits the reaction [Silicon Dioxide results in increased positive regulation of apoptotic process], in Keratinocytes, Cell Line (PMID 28757444)
- Silicon Dioxide results in increased positive regulation of apoptotic process, in Keratinocytes, Cell Line (PMID 28757444)
- Silicon Dioxide results in increased positive regulation of autophagosome assembly, in Human Umbilical Vein Endothelial Cells (PMID 29658397)
- Silicon Dioxide results in increased positive regulation of cell death, in Caco-2 Cells (PMID 25448807)
- Silicon Dioxide results in increased positive regulation of cell death, in Lung, Epithelial Cells, Cell Line (PMID 29673857)
- SULF1 mRNA promotes the reaction [Silicon Dioxide results in increased positive regulation of cell death], in Lung, Epithelial Cells, Cell Line (PMID 29673857)
- Silicon Dioxide results in increased positive regulation of cell migration, in A549 Cells (PMID 36223831)
- PARP1 protein inhibits the reaction [Silicon Dioxide results in decreased positive regulation of cell population proliferation], in Keratinocytes, Cell Line (PMID 28757444)
- Silicon Dioxide results in decreased positive regulation of cell population proliferation, in Keratinocytes, Cell Line (PMID 28757444)
- Silicon Dioxide results in increased positive regulation of cell population proliferation, in Lung, Fibroblasts, Cells, Cultured (PMID 26163174)
- NFE2L2 protein promotes the reaction [tanshinone inhibits the reaction [Silicon Dioxide results in increased positive regulation of collagen biosynthetic process]], in A549 Cells (PMID 32097614)
- NFE2L2 protein promotes the reaction [tanshinone inhibits the reaction [Silicon Dioxide results in increased positive regulation of collagen biosynthetic process]], in Respiratory Mucosa, Cell Line, Transformed (PMID 32097614)
- Silicon Dioxide results in increased positive regulation of collagen biosynthetic process, in Lung, Fibroblasts, Cells, Cultured (PMID 26163174)
- Silicon Dioxide results in increased positive regulation of collagen biosynthetic process, in A549 Cells (PMID 32097614)
- Silicon Dioxide results in increased positive regulation of collagen biosynthetic process, in Respiratory Mucosa, Cell Line, Transformed (PMID 32097614)
- [SULF1 mRNA results in increased susceptibility to Silicon Dioxide] which results in increased positive regulation of collagen biosynthetic process, in Lung, Epithelial Cells, Cell Line (PMID 29673857)
- tanshinone inhibits the reaction [Silicon Dioxide results in increased positive regulation of collagen biosynthetic process], in A549 Cells (PMID 32097614)
- tanshinone inhibits the reaction [Silicon Dioxide results in increased positive regulation of collagen biosynthetic process], in Respiratory Mucosa, Cell Line, Transformed (PMID 32097614)
- Silicon Dioxide results in increased positive regulation of cytolysis, in THP-1 Cells (PMID 33012733)
- Silicon Dioxide results in increased positive regulation of cytolysis, in Turbinates, Respiratory Mucosa, Cells, Cultured (PMID 34766707)
- Desipramine inhibits the reaction [Silicon Dioxide results in increased positive regulation of epithelial to mesenchymal transition], in Epithelium (PMID 34969174)
- MIR200C mRNA inhibits the reaction [Silicon Dioxide results in increased positive regulation of epithelial to mesenchymal transition], in Lung, Epithelial Cells, Cell Line (PMID 29113749)
- N-(1,2,3,5,6,7-hexahydro-S-indacen-4-ylcarbamoyl)-4-(2-hydroxy-2-propanyl)-2-furansulfonamide inhibits the reaction [Silicon Dioxide results in increased positive regulation of epithelial to mesenchymal transition], in Epithelium (PMID 34969174)
- NFE2L2 protein promotes the reaction [tanshinone inhibits the reaction [Silicon Dioxide results in increased positive regulation of epithelial to mesenchymal transition]], in A549 Cells (PMID 32097614)
- NFE2L2 protein promotes the reaction [tanshinone inhibits the reaction [Silicon Dioxide results in increased positive regulation of epithelial to mesenchymal transition]], in Respiratory Mucosa, Cell Line, Transformed (PMID 32097614)
- Silicon Dioxide results in increased positive regulation of epithelial to mesenchymal transition, in Lung, Epithelial Cells, Cell Line (PMID 29113749)
- Silicon Dioxide results in increased positive regulation of epithelial to mesenchymal transition, in A549 Cells (PMID 32097614)
- Silicon Dioxide results in increased positive regulation of epithelial to mesenchymal transition, in Respiratory Mucosa, Cell Line, Transformed (PMID 32097614)
- Silicon Dioxide results in increased positive regulation of epithelial to mesenchymal transition, in Epithelium (PMID 34969174)
- [Silicon Dioxide results in increased secretion of TGFB1 protein] which results in increased positive regulation of epithelial to mesenchymal transition, in Lung, Epithelial Cells, Cell Line (PMID 29113749)
- tanshinone inhibits the reaction [Silicon Dioxide results in increased positive regulation of epithelial to mesenchymal transition], in A549 Cells (PMID 32097614)
- tanshinone inhibits the reaction [Silicon Dioxide results in increased positive regulation of epithelial to mesenchymal transition], in Respiratory Mucosa, Cell Line, Transformed (PMID 32097614)
- Silicon Dioxide results in increased positive regulation of establishment of protein localization, in Respiratory Mucosa, Cell Line, Cytoplasm (PMID 31082419)
- [Silicon Dioxide results in increased positive regulation of establishment of protein localization] which affects the localization of TP53 protein modified form, in Respiratory Mucosa, Cell Line, Cytoplasm (PMID 31082419)
- SIRT1 protein inhibits the reaction [Silicon Dioxide results in increased positive regulation of establishment of protein localization], in Respiratory Mucosa, Cell Line, Cytoplasm (PMID 31082419)
- SIRT1 protein inhibits the reaction [[Silicon Dioxide results in increased positive regulation of establishment of protein localization] which affects the localization of TP53 protein modified form], in Respiratory Mucosa, Cell Line, Cytoplasm (PMID 31082419)
- CCR2 promotes the reaction [Silicon Dioxide results in increased positive regulation of fibroblast migration], in Lung, Fibroblasts, Cells, Cultured (PMID 26163174)
- RS 102895 inhibits the reaction [Silicon Dioxide results in increased positive regulation of fibroblast migration], in Lung, Fibroblasts, Cells, Cultured (PMID 26163174)
- Silicon Dioxide results in increased positive regulation of fibroblast migration, in Lung, Fibroblasts, Cells, Cultured (PMID 26163174)
- shikonin inhibits the reaction [Silicon Dioxide results in increased positive regulation of fibroblast proliferation], in Embryo, Mammalian, Lung, Fibroblasts, Cell Line (PMID 39855310)
- Silicon Dioxide results in increased positive regulation of fibroblast proliferation, in Embryo, Mammalian, Lung, Fibroblasts, Cell Line (PMID 39855310)
- Silicon Dioxide results in decreased positive regulation of G1/S transition of mitotic cell cycle, in Keratinocytes, Cell Line (PMID 28757444)
- Desipramine inhibits the reaction [Silicon Dioxide results in increased positive regulation of inflammatory response], in Epithelium (PMID 34969174)
- N-(1,2,3,5,6,7-hexahydro-S-indacen-4-ylcarbamoyl)-4-(2-hydroxy-2-propanyl)-2-furansulfonamide inhibits the reaction [Silicon Dioxide results in increased positive regulation of inflammatory response], in Epithelium (PMID 34969174)
- SCGB1A1 protein inhibits the reaction [Silicon Dioxide results in increased positive regulation of inflammatory response], in THP-1 Cells (PMID 33012733)
- Silicon Dioxide results in increased positive regulation of inflammatory response, in THP-1 Cells (PMID 33012733)
- Silicon Dioxide results in increased positive regulation of inflammatory response, in Epithelium (PMID 34969174)
- Silicon Dioxide affects positive regulation of interleukin-6 production, in Bronchi, Epithelial Cells, Cell Line (PMID 24211531)
- Silicon Dioxide affects positive regulation of interleukin-8 production, in Bronchi, Epithelial Cells, Cell Line (PMID 24211531)
- Silicon Dioxide results in increased positive regulation of intrinsic apoptotic signaling pathway by p53 class mediator, in Fetus, Lung, Fibroblasts, Cell Line (PMID 21766316)
- Silicon Dioxide results in increased positive regulation of JUN kinase activity, in A549 Cells (PMID 35689653)
- Silicon Dioxide results in increased positive regulation of mitotic nuclear division, in Hep G2 Cells (PMID 25625797)
- Silicon Dioxide results in increased positive regulation of NAD+ ADP-ribosyltransferase activity, in Keratinocytes, Cell Line (PMID 28757444)
- [Silicon Dioxide results in increased positive regulation of NAD+ ADP-ribosyltransferase activity] which results in increased abundance of Poly Adenosine Diphosphate Ribose, in Keratinocytes, Cell Line (PMID 28757444)
- Silicon Dioxide results in increased positive regulation of NLRP3 inflammasome complex assembly, in Turbinates, Respiratory Mucosa, Cells, Cultured (PMID 34766707)
- Silicon Dioxide results in increased positive regulation of p38MAPK cascade, in Lung, Fibroblasts, Cells, Cultured (PMID 26163174)
- Silicon Dioxide results in increased positive regulation of p38MAPK cascade, in Respiratory Mucosa, Cell Line (PMID 31082419)
- Silicon Dioxide results in increased positive regulation of p38MAPK cascade, in Bronchi, Epithelial Cells, Cell Line, Transformed (PMID 34653535)
- SCGB1A1 protein inhibits the reaction [Silicon Dioxide results in increased positive regulation of protein import into nucleus], in THP-1 Cells (PMID 33012733)
- SCGB1A1 protein inhibits the reaction [[Silicon Dioxide results in increased positive regulation of protein import into nucleus] which affects the localization of RELA protein], in THP-1 Cells (PMID 33012733)
- Silicon Dioxide results in increased positive regulation of protein import into nucleus, in THP-1 Cells (PMID 33012733)
- [Silicon Dioxide results in increased positive regulation of protein import into nucleus] which affects the localization of RELA protein, in THP-1 Cells (PMID 33012733)
- Silicon Dioxide results in increased positive regulation of protein targeting to mitochondrion, in Respiratory Mucosa, Cell Line (PMID 31082419)
- [Silicon Dioxide results in increased positive regulation of protein targeting to mitochondrion] which affects the localization of BAX protein, in Respiratory Mucosa, Cell Line (PMID 31082419)
- Silicon Dioxide results in increased positive regulation of pyroptosis, in Turbinates, Respiratory Mucosa, Cells, Cultured (PMID 34766707)
- Acetylcysteine inhibits the reaction [Silicon Dioxide results in increased positive regulation of reactive oxygen species biosynthetic process], in Keratinocytes, Cell Line (PMID 29894800)
- NFE2L2 protein promotes the reaction [tanshinone inhibits the reaction [Silicon Dioxide results in increased positive regulation of reactive oxygen species biosynthetic process]], in A549 Cells (PMID 32097614)
- NFE2L2 protein promotes the reaction [tanshinone inhibits the reaction [Silicon Dioxide results in increased positive regulation of reactive oxygen species biosynthetic process]], in Respiratory Mucosa, Cell Line, Transformed (PMID 32097614)
- Silicon Dioxide results in increased positive regulation of reactive oxygen species biosynthetic process, in Caco-2 Cells (PMID 25448807)
- Silicon Dioxide results in increased positive regulation of reactive oxygen species biosynthetic process, in Fetus, Lung, Fibroblasts, Cell Line (PMID 21766316)
- Silicon Dioxide results in increased positive regulation of reactive oxygen species biosynthetic process, in Keratinocytes, Cell Line (PMID 29894800)
- Silicon Dioxide results in increased positive regulation of reactive oxygen species biosynthetic process, in A549 Cells (PMID 32097614, 35689653)
- Silicon Dioxide results in increased positive regulation of reactive oxygen species biosynthetic process, in Respiratory Mucosa, Cell Line, Transformed (PMID 32097614)
- tanshinone inhibits the reaction [Silicon Dioxide results in increased positive regulation of reactive oxygen species biosynthetic process], in A549 Cells (PMID 32097614)
- tanshinone inhibits the reaction [Silicon Dioxide results in increased positive regulation of reactive oxygen species biosynthetic process], in Respiratory Mucosa, Cell Line, Transformed (PMID 32097614)
- Silicon Dioxide results in increased positive regulation of release of cytochrome c from mitochondria, in Fetus, Lung, Fibroblasts, Cell Line (PMID 21766316)
- Silicon Dioxide results in increased positive regulation of release of cytochrome c from mitochondria, in Respiratory Mucosa, Cell Line (PMID 31082419)
- NFE2L2 protein affects the reaction [Vitamin D inhibits the reaction [Silicon Dioxide results in increased reactive oxygen species biosynthetic process]], in THP-1 Cells (PMID 30698894)
- Silicon Dioxide affects reactive oxygen species biosynthetic process, in THP-1 Cells, Macrophages (PMID 32223187)
- [Silicon Dioxide affects reactive oxygen species biosynthetic process] which results in increased abundance of Reactive Oxygen Species, in THP-1 Cells, Macrophages (PMID 32223187)
- Silicon Dioxide results in increased reactive oxygen species biosynthetic process, in Leukocytes (PMID 11896666)
- Silicon Dioxide results in increased reactive oxygen species biosynthetic process, in THP-1 Cells (PMID 30698894)
- THRA protein affects the reaction [Triiodothyronine inhibits the reaction [[Silicon Dioxide affects reactive oxygen species biosynthetic process] which results in increased abundance of Reactive Oxygen Species]], in THP-1 Cells, Macrophages (PMID 32223187)
- Triiodothyronine inhibits the reaction [[Silicon Dioxide affects reactive oxygen species biosynthetic process] which results in increased abundance of Reactive Oxygen Species], in THP-1 Cells, Macrophages (PMID 32223187)
- Vitamin D inhibits the reaction [Silicon Dioxide results in increased reactive oxygen species biosynthetic process], in THP-1 Cells (PMID 30698894)
- [Acetylcysteine results in increased reactive oxygen species metabolic process] which results in decreased susceptibility to Silicon Dioxide, in A549 Cells (PMID 35689653)
- Silicon Dioxide analog results in increased reactive oxygen species metabolic process, in Lung, Cell Line (PMID 24992398)
- Silicon Dioxide analog results in increased reactive oxygen species metabolic process, in Neurons, Cell Line, Tumor (PMID 24831964)
- Silicon Dioxide affects regulation of mitochondrial membrane potential, in THP-1 Cells, Macrophages (PMID 32223187)
- THRA protein affects the reaction [Triiodothyronine inhibits the reaction [Silicon Dioxide affects regulation of mitochondrial membrane potential]], in THP-1 Cells, Macrophages (PMID 32223187)
- Triiodothyronine inhibits the reaction [Silicon Dioxide affects regulation of mitochondrial membrane potential], in THP-1 Cells, Macrophages (PMID 32223187)
- [Silicon Dioxide co-treated with ferric chloride] results in increased superoxide anion generation, in Monocytes, Cell Line, Tumor (PMID 28512001)
- Silicon Dioxide results in increased superoxide anion generation, in Epithelial Cells (PMID 19783790)
- Silicon Dioxide results in increased superoxide anion generation, in Lung, Cell Line, Tumor (PMID 19783790)
- Silicon Dioxide results in decreased superoxide dismutase activity, in THP-1 Cells, Macrophages (PMID 32223187)
- THRA protein affects the reaction [Triiodothyronine inhibits the reaction [Silicon Dioxide results in decreased superoxide dismutase activity]], in THP-1 Cells, Macrophages (PMID 32223187)
- Triiodothyronine inhibits the reaction [Silicon Dioxide results in decreased superoxide dismutase activity], in THP-1 Cells, Macrophages (PMID 32223187)
- Silicon Dioxide results in increased wound healing, spreading of cells, in A549 Cells (PMID 34481903, 37543170)
- SNAI1 protein affects the reaction [Silicon Dioxide results in increased wound healing, spreading of cells], in A549 Cells (PMID 37543170)
